Programmable Finite-Replicated Organism Framework for Balanced Safety and Functionality
A Programmable Finite-Replicated Organism Framework for Balanced Safety and Functionality. Mengyuan Wang, et al. Life (Basel). 2025 Sep;15(9). PMC12471649, F1

Schematic diagram of the finite-replicated organisms (FROs) framework with three modules: an ncAA module, a rescue module, and a suicide module that releases Cl2Y via controlled proteolysis (degradation arrow), sustaining endogenous ncAA supply for survival. Rescue Module A (dusty green) links ncAA availability to a degradable storage protein gene containing 8 TAG codons. This module is coupled with Ptac-driven expression of essential genes carrying dual TAGs (Suicide Module A, dusty orange), enabling infinite growth only when ncAA-dependent translation machinery (tRNA/aaRS) actively suppresses TAG stop codons. Toxin–Antitoxin (TA) strategy (right pathway, Module B): the same ncAA module drives antitoxin expression (2TAG-coded) to produce antitoxin (Rescue Module B, dusty green). In Suicide Module B (dusty orange), growth hinges on dynamic TA neutralization: antitoxin directly binds toxin (protein interaction node) to permit replication. Finite replication emerges from TAG codon competition (2TAG mRNA vs. translational components), while AND-gate logic triggers irreversible termination upon ncAA depletion or TA imbalance
